Enterobactin biosynthesis in Salmonella paratyphi A (strain AKU_12601)

Class: Siderophore biosynthesis

Member: Proofreading thioesterase EntH, gene entH (SSPA1985), UniProt B5BCV2, EC 3.1.2.-
  Location: Cytoplasm
  Function: Required for optimal enterobactin synthesis. Acts as a proofreading enzyme that prevents EntB misacylation by hydrolyzing the thioester bound existing between EntB and wrongly charged molecules.
  Evidence for the pathway: by sequence model
